1,6-hexamethylene diisocyanate
Homo sapiens, Comparative Toxicogenomics Database, MeSH C015262

1,6-hexamethylene diisocyanate results in increased methylation of gene:
- ATP8A2, ATP9B, CACNA1H, COA1, DSCAML1, EBAG9, FARP1, FBXW4, GYPC, IL22RA2, ISLR2, LCA5L, LINC01554, LRRN4, MRPL58, NAB2, NMBR, SLC25A28, SPECC1, TUBA4B (PMID 25445006)

1,6-hexamethylene diisocyanate affects the expression of mRNA:
- AQP10, DHX29, GNRHR, NEXN, OR2W3, OSBP2, STC1, UBA2 (PMID 19527780)
- HSPA6, KITLG, LDHA, SLC16A4, SOCS3, TLR2 (PMID 19110044)

1,6-hexamethylene diisocyanate results in increased expression of mRNA:
- AMPD3, FTH1, FTL, GCLM, HMOX1, MYC, NQO1, SEL1L3, SLC7A11, SQSTM1, TRIM16L, TXNRD1 (PMID 24211530)

1,6-hexamethylene diisocyanate results in increased methylation of promoter:
- ATOX1, MIMS1, ISG20, RNMT, RPL18AP3, TMEM253, UBE2E1, ZNF219 (PMID 25445006)

1,6-hexamethylene diisocyanate results in increased phosphorylation of protein:
- MAPK1, MAPK3, MAPK8, MAPK9 (PMID 27129696)

1,6-hexamethylene diisocyanate results in decreased expression of mRNA:
- SYNE2, TNNT2 (PMID 24211530)

1,6-hexamethylene diisocyanate results in increased expression of protein:
- ICAM1 (PMID 11698162)

Interactions in context:
- GSTM1 protein polymorphism results in increased susceptibility to 1,6-hexamethylene diisocyanate (PMID 11927838)
- 1,6-hexamethylene diisocyanate promotes the reaction [Lipopolysaccharides results in increased phosphorylation of MAPK1 protein] (PMID 27129696)
- 1,6-hexamethylene diisocyanate promotes the reaction [Lipopolysaccharides results in increased phosphorylation of MAPK3 protein] (PMID 27129696)
- 1,6-hexamethylene diisocyanate inhibits the reaction [Lipopolysaccharides results in increased phosphorylation of MAPK8 protein] (PMID 27129696)
- 1,6-hexamethylene diisocyanate inhibits the reaction [Lipopolysaccharides results in increased phosphorylation of MAPK9 protein] (PMID 27129696)
- NAT1 protein polymorphism results in increased susceptibility to 1,6-hexamethylene diisocyanate (PMID 11927838)
- NAT2 protein polymorphism results in increased susceptibility to 1,6-hexamethylene diisocyanate (PMID 11927838)

Effects on cell and tissue processes:
- 1,6-hexamethylene diisocyanate inhibits the reaction [Lipopolysaccharides results in increased positive regulation of p38MAPK cascade], in Dendritic Cells, Cell Line, Tumor (PMID 27129696)
- 1,6-hexamethylene diisocyanate results in increased positive regulation of p38MAPK cascade, in Dendritic Cells, Cell Line, Tumor (PMID 27129696)
- 1,6-hexamethylene diisocyanate affects response to oxidative stress, in Bronchi, Epithelial Cells, Cell Line (PMID 24211530)
